Malonyl-CoA biosynthesis in Clostridium botulinum (strain 657 / Type Ba4)

Class: Lipid metabolism

Sub-pathway: malonyl-CoA from acetyl-CoA
Step 1 of 1: Acetyl-coenzyme A carboxylase carboxyl transferase subunit beta, gene accD (CLJ_B3924), UniProt C3KWE8, EC 2.1.3.15
  N(6)-carboxybiotinyl-L-lysyl-[protein] + acetyl-CoA = N(6)-biotinyl-L-lysyl-[protein] + malonyl-CoA [RHEA:54728]
  Cofactors: Zn(2+)
  Location: Cytoplasm
  Function: Component of the acetyl coenzyme A carboxylase (ACC) complex. Biotin carboxylase (BC) catalyzes the carboxylation of biotin on its carrier protein (BCCP) and then the CO(2) group is transferred by the transcarboxylase to acetyl-CoA to form malonyl-CoA.
  Evidence for the pathway: by sequence model
